Downregulation of macrophages signalling by Leishmania infection
Host Cell Signalling and Leishmania Mechanisms of Evasion. Marina Tiemi Shio, et al. J Trop Med. 2012;2012:819512. PMC3216306, F1

Downregulation of macrophages signalling by Leishmania infection. Leishmania infection modulates phosphatases (SHP-1 and PTP-1B) activity by mechanism involving the metalloprotease gp63. SHP-1 was found to interact with IRAK-1, a key kinase involved on TLR-triggered signaling pathway. Whereas, both SHP-1 and PTP-1B are involved in the downregulation of IFNγ-induced pathway (JAK/STAT1) as well as MAPK activation. In addition, transcription factor such as NF-κB and AP-1 are cleaved/degraded in part by Leishmania gp63. Orange arrows indicate gp63 involved modulation; black arrows indicate activation; red abrogated lines indicate downregulation.

Candidate Homo sapiens genes, from OCR of the figure and alias matching: TLR4, CD14, IRAK4, IRAK2, TRAF6, TBK1, IRF3, MYD88, TIRAP, JAK2
Candidate Mus musculus genes, from OCR of the figure and alias matching: Tlr4, Cd14, Irak4, Irak2, Traf6, Tbk1, Myd88, Tirap, Jak2
